A compound

Properties:
  Formula: C12H20O2
  Exact mass: 196.1463
  Mol weight: 196.29

Classification:
  Lipids > FA  Fatty acyls > FA07 Fatty esters > FA0710 Short fatty esters
  Phytochemical compounds > Terpenoids > Monoterpenoids (C10) > Linear monoterpenes

This compound is Geranyl acetate.
KEGG compound C09861

Cross-references:
  CAS: 105-87-3
  PubChem: 12047
  ChEBI: 5331
  LIPIDMAPS: LMFA07010189
  KNApSAcK: C00003046
  PDB-CCD: SOU[PDBj]
  J-GLOBAL: J4.032K
